MNXR168264: reaction in the MetaNetX namespace

Reaction: reduced [NADPH--hemoprotein reductase] + O2 + oleanolic aldehyde = oxidized [NADPH--hemoprotein reductase] + oleanolate + H2O
Not balanced or not checked.

The same reaction in each source database:
- Rhea 43080: oleanolic aldehyde + reduced [NADPH--hemoprotein reductase] + O2 = oleanolate + oxidized [NADPH--hemoprotein reductase] + H2O + 2 H(+)
